TCP20 regulon
Arabidopsis thaliana, AGRIS AtRegNet

Regulator gene: AT3G27010, TEOSINTE BRANCHED 1, cycloidea, PCF (TCP)-domain family protein 20

Activated targets (5):
- CYCB1;1 (AT4G37490), CYCLIN B1;1: direct, Li et al. 2005, PMID 16123132
- PCNA2 (AT2G29570), proliferating cell nuclear antigen 2: direct, Li et al. 2005, PMID 16123132
- STV1 (AT3G53020), Ribosomal protein L24e family protein: direct, Li et al. 2005, PMID 16123132
- RPL27AB (AT1G23290), Ribosomal protein L18e/L15 superfamily protein: direct, Li et al. 2005, PMID 16123132
- RPS15AD (AT3G46040), ribosomal protein S15A D: direct, Li et al. 2005, PMID 16123132

Targets with no stated sign (3):
- GXM3 (AT1G09610), glucuronoxylan 4-O-methyltransferase-like protein (DUF579): direct, Taylor-Teeples et al. 2014, PMID 25533953
- VND7 (AT1G71930), vascular related NAC-domain protein 7: direct, Taylor-Teeples et al. 2014, PMID 25533953
- IRX6 (AT5G15630), COBRA-like extracellular glycosyl-phosphatidyl inositol-anchored protein family: direct, Taylor-Teeples et al. 2014, PMID 25533953
